A KEGG ortholog group

Pathways:
Chemical carcinogenesis - receptor activation (map05207)

The ortholog described above: membrane progestin receptor gamma
KEGG ortholog K25041
Symbol: PAQR5, MPRG

Genes in model organisms:
Homo sapiens (human): PAQR5
Mus musculus (house mouse): Paqr5
Rattus norvegicus (rat): Paqr5
Danio rerio (zebrafish): paqr5b, paqr5a

Cross-references:
GO: 0005496

References:
Tang YT et al. PAQR proteins: a novel membrane receptor family defined by an ancient 7-transmembrane pass motif. J Mol Evol 61:372-80 (2005) PMID:16044242
